Curated chemical-gene interactions, Comparative Toxicogenomics Database
Organism: Mammalia

Interactions in context:
- the compound inhibits the reaction [SLC14A1 protein results in increased transport of Urea] (PMID 9019665)

Compound: 4-Chloromercuribenzenesulfonate (MeSH D002731)
